Organism: Thioalkalivibrio sulfidiphilus (strain HL-EbGR7)

Member: Cyclic pyranopterin monophosphate synthase, gene moaC (Tgr7_2950), UniProt B8GPA2, EC 4.6.1.17
  (8S)-3',8-cyclo-7,8-dihydroguanosine 5'-triphosphate = cyclic pyranopterin phosphate + diphosphate [RHEA:49580]
  Function: Catalyzes the conversion of (8S)-3',8-cyclo-7,8-dihydroguanosine 5'-triphosphate to cyclic pyranopterin monophosphate (cPMP).
  Evidence for the pathway: by sequence model

Pathway: molybdopterin biosynthesis (cofactor biosynthesis) in Thioalkalivibrio sulfidiphilus (strain HL-EbGR7).
